# TSPAN15
Organism: Homo sapiens

Complexes listed under this subunit:
1. TSPAN15 x2 [PDB; PDB:7rdb, PDB:7rd5]